Organism: Pseudomonas syringae pv. tomato (strain ATCC BAA-871 / DC3000)

Member: Phosphate acyltransferase, gene plsX (PSPTO_3834), UniProt Q87YG5, EC 2.3.1.274
  a fatty acyl-[ACP] + phosphate = an acyl phosphate + holo-[ACP] [RHEA:42292]
  Location: Cytoplasm
  Evidence for the pathway: by sequence model
Member: Glycerol-3-phosphate acyltransferase, gene plsY (PSPTO_0541), UniProt Q88A56, EC 2.3.1.275
  an acyl phosphate + sn-glycerol 3-phosphate = a 1-acyl-sn-glycero-3-phosphate + phosphate [RHEA:34075]
  Location: Cell inner membrane; Multi-pass membrane protein
  Function: Catalyzes the transfer of an acyl group from acyl-phosphate (acyl-PO(4)) to glycerol-3-phosphate (G3P) to form lysophosphatidic acid (LPA). This enzyme utilizes acyl-phosphate as fatty acyl donor, but not acyl-CoA or acyl-ACP.
  Evidence for the pathway: by sequence model

Pathway: phospholipid metabolism (lipid metabolism) in Pseudomonas syringae pv. tomato (strain ATCC BAA-871 / DC3000).
